Kinetic measurements of one enzymatic reaction
Pseudomonas alcaligenes: 3-hydroxybenzoate 6-monooxygenase (EC 1.14.13.24), xlnD (Q9F131). Source: Molecular and biochemical characterization of the xlnD-encoded 3-hydroxybenzoate 6-hydroxylase involved in the degradation of 2,5-xylenol via the gentisate pathway in Pseudomonas alcaligenes NCIMB 9867 (PMID 16267294).
  forward direction; rate law Michaelis-Menten; recombinant; pH 7.4, 23 °C; concentration(3-Hydroxy-4-methylbenzoate) 4e-06 to 0.0016 M, Km(3-Hydroxy-4-methylbenzoate) 9.5e-05 M, concentration(NADH) 0.0005 M

Reaction: NADH + H+ + O2 + 3-Hydroxy-4-methylbenzoate <-> NAD+ + H2O + 2,5-Dihydroxy-4-methylbenzoate (SABIO-RK)